Equation: spermine + acetyl-CoA = N(1)-acetylspermine + CoA + H(+)
Left side:
- spermine [spermine(4+)]: CHEBI:45725; formula C10H30N4, charge 4; SMILES [NH3+]CCC[NH2+]CCCC[NH2+]CCC[NH3+]
- acetyl-CoA [acetyl-CoA(4−)]: CHEBI:57288; formula C23H34N7O17P3S, charge -4; SMILES CC(=O)SCCNC(=O)CCNC(=O)[C@H](O)C(C)(C)COP(=O)([O-])OP(=O)([O-])OC[C@H]1O[C@@H](n2cnc3c(N)ncnc32)[C@H](O)[C@@H]1OP(=O)([O-])[O-]
Right side:
- N(1)-acetylspermine [N1-acetylsperminium(3+)]: CHEBI:58101; formula C12H31N4O, charge 3; SMILES CC(=O)NCCC[NH2+]CCCC[NH2+]CCC[NH3+]
- CoA [coenzyme A(4−)]: CHEBI:57287; formula C21H32N7O16P3S, charge -4; SMILES CC(C)(COP(=O)([O-])OP(=O)([O-])OC[C@H]1O[C@@H](n2cnc3c(N)ncnc32)[C@H](O)[C@@H]1OP(=O)([O-])[O-])[C@@H](O)C(=O)NCCC(=O)NCCS
- H(+) [hydron]: CHEBI:15378; formula H, charge 1; SMILES [H+]
Reaction SMILES (left to right): [NH3+]CCC[NH2+]CCCC[NH2+]CCC[NH3+].CC(=O)SCCNC(=O)CCNC(=O)[C@H](O)C(C)(C)COP(=O)([O-])OP(=O)([O-])OC[C@H]1O[C@@H](N2C=NC3=C2N=CN=C3N)[C@H](O)[C@@H]1OP(=O)([O-])[O-]>>CC(=O)NCCC[NH2+]CCCC[NH2+]CCC[NH3+].CC(C)(COP(=O)([O-])OP(=O)([O-])OC[C@H]1O[C@@H](N2C=NC3=C2N=CN=C3N)[C@H](O)[C@@H]1OP(=O)([O-])[O-])[C@@H](O)C(=O)NCCC(=O)NCCS.[H+]
Status: approved, chemically balanced.

Enzymes curated in Swiss-Prot (15 proteins, 15 organisms):
- Bacillus subtilis (strain 168): bltD (P39909; experimental; PMID:10359661)
- Escherichia coli (strain K12): speG (P0A951; experimental; PMID:33826189, PMID:7052085, PMID:8077207)
- Homo sapiens (Human): SAT1 (P21673; physiological direction left-to-right; experimental; PMID:15283699, PMID:17516632)
- Paramecium bursaria Chlorella virus 1 (PBCV-1): A654L (O41136; physiological direction left-to-right; experimental; PMID:22277659)
- Vibrio cholerae serotype O1 (strain ATCC 39315 / El Tor Inaba N16961): speG (Q9KL03; experimental; PMID:25623305)
- Bacillus subtilis subsp. natto (strain BEST195): bltD (D4FZ53; curator inference; PMID:29142164)
- Bos taurus (Bovine): SAT1 (Q3T0Q0; physiological direction left-to-right; by similarity)
- Cricetulus griseus (Chinese hamster) (Cricetulus barabensis griseus): SAT1 (Q9JHW6; physiological direction left-to-right; by similarity)
- Escherichia coli O157:H7: speG (P0A952; by similarity)
- Gallus gallus (Chicken): SAT1 (Q8AXL1; physiological direction left-to-right; by similarity)
- Mesocricetus auratus (Golden hamster): SAT1 (Q01612; physiological direction left-to-right; by similarity)
- Mus musculus (Mouse): Sat1 (P48026; physiological direction left-to-right; by similarity)
- Mus saxicola (Elliot's brown spiny mouse) (Rock-loving mouse): Sat1 (P49431; physiological direction left-to-right; by similarity)
- Sus scrofa (Pig): SAT1 (Q28999; physiological direction left-to-right; by similarity)
- Wigglesworthia glossinidia brevipalpis: speG (P0DKR8; by similarity)

Literature: PMID:18690703, PMID:17289169, PMID:10359661, PMID:17516632, PMID:22277659, PMID:16210326, PMID:16455797

Enzyme classification: EC 2.3.1.57, diamine N-acetyltransferase
Cross-references: Reactome R-HSA-351207.3; MetaCyc RXN-9939
Rhea entry RHEA:33099.
